Relations of Homo sapiens VEGFB in Comparative Toxicogenomics Database, through Pathway Commons
This database curates links between chemicals and genes. Its gene-to-gene pairs are inferred by rule, often only because both genes are linked to the same chemical, so the cited papers may not show a direct effect.

VEGFB has its expression controlled by IL10 [PMID 16173061]; PPARA [PMID 19710929].
VEGFB is affected by Arsenic [PMID 11134558, 18414638, 24675094]; Arsenic Trioxide [PMID 29699374]; N(alpha)-methyl-L-tryptophan [PMID 31054353]; Resveratrol [PMID 24604347]; Rosiglitazone [PMID 25596134]; Yessotoxin [PMID 30679557]; all-trans-retinoic acid [PMID 33167477]; aluminium oxide [PMID 19464052]; benzo[a]pyrene [PMID 27901495]; bis(2-chloroethyl) sulfide; bisphenol A [PMID 29275510, 32156529]; bortezomib [PMID 17659339, 17895889]; cadmium dichloride [PMID 25596134]; chloroacetaldehyde [PMID 25596134]; cidofovir anhydrous [PMID 25596134]; cisplatin [PMID 27392435]; clodronic acid [PMID 25596134]; cobalt dichloride [PMID 22941251]; copper(II) sulfate [PMID 19549813]; cyclosporin A [PMID 25596134]; dioxygen [PMID 17914565, 24205000, 25596134]; hydralazine [PMID 17183730]; hydrogen peroxide [PMID 20044591]; paracetamol [PMID 25596134, 33387578]; perfluorooctane-1-sulfonic acid [PMID 32790152].
VEGFB is affected by perfluorooctanoic acid [PMID 32790152]; phenytoin [PMID 14741686]; pioglitazone [PMID 32589349]; pirinixic acid [PMID 19710929]; quercetin [PMID 30152185]; sunitinib [PMID 31533062]; tetrathiomolybdate(2-) [PMID 37290678]; thalidomide [PMID 29699374]; thimerosal [PMID 27188386]; urethane [PMID 28818685]; valproic acid [PMID 17183730, 29154799].